Relations of Homo sapiens CD3G in PhosphoSitePlus, through Pathway Commons

CD3G has its phosphorylation controlled by PRKCA [PMID 2540970, 3112151, 8187769, 8626701, 23749302].